Reaction: leukotriene B5 [side 1] = leukotriene B5 [side 2]
Mass and charge balanced. Transport between compartments.
Compounds:
- leukotriene B5 (MNXM59982; chebi:88493), C20H30O4, charge 0, SMILES CC/C=C\C/C=C\C[C@@H](O)/C=C/C=C/C=C\[C@@H](O)CCCC(=O)O

The same reaction in each source database:
- BiGG: Leukotriene B5 [model boundary] = Leukotriene B5 [extracellular]
- VMH: leukotriene B5 [cytosol] => leukotriene B5 [endoplasmic reticulum]

Names: Exchange of Leukotriene B5

Source identifiers: BiGG EX_CE7083_e, VMH HMR_2554
MetaNetX MNXR156451
